LPCAT1, lysophosphatidylcholine acyltransferase 1 (Homo sapiens)
============================================================

Lipid-related gene in the LIPID MAPS Proteome Database (LMP005910). Gene ID 79888. UniProt Q8NF37.

Synonyms: AYTL2; PFAAP3; lpcat
Alternate names: lysophosphatidylcholine acyltransferase 1; LPCAT-1; lysoPAFAT; LPC acyltransferase 1; acyltransferase like 2; acyltransferase-like 2; lysoPC acyltransferase 1; lyso-PAF acetyltransferase; regulated by phosphonoformate; acetyl-CoA:lyso-PAF acetyltransferase; phosphonoformate immuno-associated protein 3; 1-acylglycerophosphocholine O-acyltransferase; 1-alkylglycerophosphocholine O-acetyltransferase; acyl-CoA:lysophosphatidylcholine acyltransferase 1; acetyl-CoA:lyso-platelet-activating factor acetyltransferase
Map Location: 5p15.33
EC Number: 2.3.1.23
Summary: Lysophosphatidylcholine (LPC) acyltransferase (LPCAT; EC 2.3.1.23) catalyzes the conversion of LPC to phosphatidylcholine (PC) in the remodeling pathway of PC biosynthesis (Nakanishi et al., 2006 [PubMed 16704971]).[supplied by OMIM, May 2008]
Catalytic Activity: Acetyl-CoA + 1-alkyl-sn-glycero-3- phosphocholine = CoA + 2-acetyl-1-alkyl-sn-glycero-3- phosphocholine.
Catalytic Activity: Acyl-CoA + 1-acyl-sn-glycero-3-phosphocholine = CoA + 1,2-diacyl-sn-glycero-3-phosphocholine.
Enzyme Regulation: Not activated by inflammatory stimulation. Inhibited by Cu(2+) and Fe(2+). Activity is not affected by Co(2+), Mg(2+) or Mn(2+) (By similarity).
Function: Possesses both acyltransferase and acetyltransferase activities. Activity is calcium-independent. Mediates the conversion of 1-acyl-sn-glycero-3-phosphocholine (LPC) into phosphatidylcholine (PC). Displays a clear preference for saturated fatty acyl-CoAs, and 1-myristoyl or 1-palmitoyl LPC as acyl donors and acceptors, respectively. May synthesize phosphatidylcholine in pulmonary surfactant, thereby playing a pivotal role in respiratory physiology.
Pathway: Lipid metabolism; phospholipid metabolism.
Similarity: Belongs to the 1-acyl-sn-glycerol-3-phosphate acyltransferase family.
Similarity: Contains 2 EF-hand domains. {ECO
Subcellular Location: Endoplasmic reticulum membrane ; Single-pass type II membrane protein . Golgi apparatus membrane ; Single-pass type II membrane protein . Lipid droplet . Note=May adopt a monotopic topology when embedded in the lipid monolayer of the lipid droplet, with both termini exposed to the cytoplasm.
KEGG pathways: Ether lipid metabolism
Reactome pathways: Acyl chain remodelling of PC; Acyl chain remodelling of PG; Synthesis of PA
GO function: 1-acylglycerophosphocholine O-acyltransferase activity (IDA); 1-alkenylglycerophosphocholine O-acyltransferase activity (IEA); 1-alkylglycerophosphocholine O-acetyltransferase activity (IEA); 1-alkylglycerophosphocholine O-acyltransferase activity (IEA); calcium ion binding (IEA)
GO process: cellular lipid metabolic process (TAS); glycerophospholipid biosynthetic process (TAS); negative regulation of phosphatidylcholine biosynthetic process (IEA); phosphatidic acid biosynthetic process (TAS); phosphatidylcholine acyl-chain remodeling (IDA); phosphatidylglycerol acyl-chain remodeling (TAS); phospholipid biosynthetic process (ISS); phospholipid metabolic process (TAS); positive regulation of protein catabolic process (IEA); retina development in camera-type eye (IEA); small molecule metabolic process (TAS); surfactant homeostasis (IEA); triglyceride biosynthetic process (TAS)
GO component: endoplasmic reticulum (IDA); endoplasmic reticulum membrane (TAS); Golgi apparatus (ISS); integral component of membrane (IEA); lipid particle (IDA); membrane (IDA)
Domains: EF-hand domain; EF-hand domain pair; Phospholipid/glycerol acyltransferase